ERVFRD-1 (Homo sapiens): relations recorded in Comparative Toxicogenomics Database
Gene-to-gene relations here were derived automatically, often by joining two papers through a shared chemical. They need not mean that one gene acts on the other.

ERVFRD-1 has its expression controlled by AHR [PMID 24361490]; TP53 [PMID 24361490].
ERVFRD-1 is affected by 17beta-estradiol [PMID 31278978]; 2,2',4,4'-Tetrabromodiphenyl ether [PMID 31675489]; 2,4,6-tribromophenol [PMID 31675489]; 2,4-dibromophenyl 2,4,6-tribromophenyl ether [PMID 31675489]; 3,3',5,5'-tetrabromobisphenol A [PMID 31675489]; AM-251 [PMID 26070387]; CH-223191 [PMID 24361490]; Delta(9)-tetrahydrocannabinol [PMID 26070387]; Lactic Acid [PMID 30851411]; N-[2-(4-bromocinnamylamino)ethyl]isoquinoline-5-sulfonamide [PMID 35908931]; Resveratrol [PMID 23557933]; alpha-naphthoflavone [PMID 24361490]; anandamide [PMID 30610963]; benzo[a]pyrene [PMID 24361490]; bis(2-ethylhexyl) phthalate [PMID 31163220]; bisphenol A [PMID 31278978, 31675489]; cadmium atom [PMID 35301059, 35908931]; colforsin daropate hydrochloride [PMID 24361490, 29679653, 31278978, 33144174, 35908931, 36336211 and 1 more]; ethylparaben [PMID 37690743]; fonofos [PMID 22847954]; parathion [PMID 22847954]; perfluorooctane-1-sulfonic acid [PMID 32790152]; perfluorooctanoic acid [PMID 32790152, 37738295]; terbufos [PMID 22847954]; valproic acid [PMID 37385477].